Relations of Homo sapiens BAG3 in PhosphoSitePlus, through Pathway Commons

BAG3 has its phosphorylation controlled by CDK1 [PMID 16964243, 17287340, 17494752, 18212344, 18220336, 18669648 and 42 more]; CDK5 [PMID 16964243, 18220336, 18669648, 18691976, 19276368, 19413330 and 16 more]; MAPK3 [PMID 15302935, 16964243, 17287340, 17494752, 18212344, 18220336 and 48 more]; MTOR [PMID 16964243, 17287340, 17494752, 18212344, 18220336, 18669648 and 41 more]; PRKCD [PMID 21712546, 23108398].